AHBA (cpd08889) in ModelSEED biochemistry

formula C7H6NO3, charge -1, mass 152.0; SMILES Nc1cc(O)cc(C(=O)[O-])c1; InChIKey QPEJHSFTZVMSJH-UHFFFAOYSA-M

Synonyms: 3-AHBA; 3-Ahba; 3-Amino-5-hydroxybenzoate; 3-Amino-5-hydroxybenzoic acid; 3-amino-5-hydroxybenzoate; 3-amino-5-hydroxybenzoic acid

KEGG C12107; MetaCyc CPD-10231; ChEBI 71959

Formed in:
- AminoDHS => H2O + H+ + AHBA (rxn04448, EC 4.2.1.144)
- PPi + 3-amino-5-hydroxybenzoyl-adenylate => ATP + H+ + AHBA (rxn58041)
Consumed in:
- ATP + AHBA + Polyketide-ACP-Proteins <=> PPi + AMP + Amino-Hydroxybenzoyl-Acps (rxn25686)
- ATP + AHBA + holo-[aryl-carrier protein] <=> PPi + AMP + 3-amino-5-hydroxybenzoyl-[aryl-carrier protein] (rxn55269)
- ATP + AHBA + Polyketide-ACP-Proteins <=> PPi + AMP + 3-amino-5-hydroxybenzoyl-[streptovaricin PKS] (rxn57547)
- ATP + AHBA + Polyketide-ACP-Proteins <=> PPi + AMP + 3-amino-5-hydroxybenzoyl-[chaxamycin PKS] (rxn57602)
- ATP + AHBA + Polyketide-ACP-Proteins <=> PPi + AMP + 3-amino-5-hydroxybenzoyl-[polyketide synthase] (rxn57703)
- ATP + AHBA + Polyketide-ACP-Proteins <=> PPi + AMP + a 3-amino-5-hydroxybenzoyl-[naphthomycin PKS] (rxn57770)
- ATP + AHBA + Polyketide-ACP-Proteins <=> PPi + AMP + 3-amino-5-hydroxybenzoyl-[ansatrienin PKS] (rxn57825)
- ATP + AHBA + an ansamycin polyketide synthase <=> PPi + AMP + Amino-Hydroxybenzoyl-Acps (rxn57892)
- ATP + AHBA + Polyketide-ACP-Proteins <=> PPi + AMP + 3-amino-5-hydroxybenzoyl-[rifamycin PKS] (rxn58057)
- ATP + AHBA + ACP <=> PPi + AMP (rxn58284)
- NADH + O2 + 2 H+ + AHBA => H2O + NAD + CO2 + 5-aminobenzene-1,3-diol (rxn59528)